DNA-binding protein StpA
KEGG ortholog K11685
Symbol: stpA

## Functional classification
  KEGG Orthology (KO) > Brite Hierarchies > Protein families: genetic information processing > Chromosome and associated proteins
  Chromosome and associated proteins > Prokaryotic type > Nucleoid associated proteins > HNS (histone-like nucleoid structuring protein)

## Genes in model organisms
  Escherichia coli K-12 MG1655: stpA

## Cross-references
  COG: COG2916

## References
  Azam TA and Ishihama A. Twelve species of the nucleoid-associated protein from Escherichia coli. Sequence recognition specificity and DNA binding affinity. J Biol Chem 274:33105-13 (1999) doi:10.1074/jbc.274.46.33105
  Lim CJ et al. Gene silencing H-NS paralogue StpA forms a rigid protein filament along DNA that blocks DNA accessibility. Nucleic Acids Res 40:3316-28 (2012) doi:10.1093/nar/gkr1247
